CBL-PIK3R1-SYK-VAV1 complex
Organism: Cricetulus griseus
Source: CORUM 5.0

Subunits:
CBL
PIK3R1
SYK
VAV1